Severe Clinical Worsening in COVID-19 and Potential Mechanisms of Immune-Enhanced Disease
Severe Clinical Worsening in COVID-19 and Potential Mechanisms of Immune-Enhanced Disease. John P. Hussman. Front Med (Lausanne). 2021;8:637642. PMC8258105, F1

Potential mechanisms of monocyte infection and immune-enhanced severity in COVID-19. (a) Receptor-mediated infection of target cells by SARS-CoV-2 is achieved by binding of the viral receptor binding domain (RBD) with host membrane-bound ACE2, which allows TMPRSS2 proteasomal cleavage of the viral spike membrane to enable virus–host membrane fusion; (b) In antibody-dependent enhancement (ADE), binding of the virus-antibody complex to an Fc gamma receptor stabilizes the viral spike in a manner that mimics the function of the viral receptor, enabling cleavage of the viral membrane and virus–host membrane fusion; (c) Induction of autoantibodies may result from molecular mimicry by viral proteins having sequence similarity to host proteins, anti-idiotype antibodies with cross-reactivity to host receptors, or direct disruption of immunological tolerance, which may be induced by TLR7 hyperactivation (not shown); (d) Increased disease severity may result from maladaptive immune responses to the SARS-CoV-2 virus. Viral infection of monocyte/macrophages can contribute to inflammatory pathology, activating downstream cytokine signaling, and cellular differentiation pathways. Inflammatory responses may also be induced by activation of pattern-recognition receptors including RIG-I-like receptors (RLR), Toll-like receptors (TLR), and C-type lectin receptors (CLRs). Receptors expressed at the immune cell membrane mediate adhesion of viral membrane glycoproteins, potentially contributing to infectivity by stabilizing the virus at the host cell membrane. Activation of complement pathway receptors by viral glycoproteins or antibody-bound target proteins may produce tissue damage by inducing complement-dependent cytotoxicity (CDC). Cross-linking of Fc gamma receptors by immune complexes can induce antibody-dependent cellular cytotoxicity (ADCC), and the release of neutrophil extracellular traps (not shown). Elevated cytokine and chemokine expression promotes cell recruitment, increased vascular permeability, and inflammatory damage to infected tissue.

Automatic matches of the figure's words to Homo sapiens gene names (unchecked): TMPRSS2, ACE2, IL6, TNF, SYK, TLR9, CXCL10, CCL3, CCL4, CARD9, CCL2, IL10, FCN1
Automatic matches of the figure's words to Mus musculus gene names (unchecked): Tmprss2, Ace2, Il6, Tnf, Syk, Tlr9, Cxcl10, Ccl3, Ccl4, Card9, Ccl2, Il10, cla
